3-hydroxyoctanoyl-CoA (cpd16779) in ModelSEED biochemistry

formula C29H46N7O18P3S, charge -4; SMILES CCCCCC(O)CC(=O)SCCNC(=O)CCNC(=O)[C@H](O)C(C)(C)COP(=O)([O-])OP(=O)([O-])OC[C@H]1O[C@@H](n2cnc3c(N)ncnc32)[C@H](O)[C@@H]1OP(=O)([O-])[O-]; InChIKey ATVGTMKWKDUCMS-UGRYODIPSA-J

Synonyms: 3-hydroxycapryloyl-CoA(4-); 3-hydroxycapryloyl-coenzyme A(4-); 3-hydroxyoctanoyl-coenzyme A(4-)

ChEBI 86040

Formed in:
- H2O + trans-delta2-octaenoyl-CoA <=> 2 H+ + 3-hydroxyoctanoyl-CoA (rxn12962)
- H2O + (2E)-Octenoyl-CoA <=> 3-hydroxyoctanoyl-CoA (rxn52262)
Consumed in:
- NAD + 3-hydroxyoctanoyl-CoA <=> NADH + H+ + 3-keto-octanoyl-CoA (rxn12970)